Myc (MGI:MGI:97250)
Organism: Mus musculus
Type: Gene Ontology causal activity model

Annotated activities:
- Myc has DNA binding [direct assay: PMID 14560010]
- Myc has RNA polymerase II cis-regulatory region sequence-specific DNA binding [direct assay: PMID 18625840]
- Myc has cis-regulatory region sequence-specific DNA binding; input Tert [direct assay: PMID 15511642]
- Myc acts causally upstream of or within positive regulation of transcription by RNA polymerase II (input Dnph1) [direct assay: PMID 23277542]
- Myc acts causally upstream of or within positive regulation of B cell apoptotic process [genetic interaction: PMID 11604501]
- Myc acts causally upstream of or within positive regulation of transcription by RNA polymerase II (input Eif4e) [direct assay: PMID 23277542]
- Myc acts causally upstream of or within regulation of gene expression [sequence orthology: PMID 21447833]
- Myc acts causally upstream of or within negative regulation of transcription by RNA polymerase II (input Slc11a1) [direct assay: PMID 12196193]
- Myc acts causally upstream of or within positive regulation of catalytic activity (input Mmp2) [mutant phenotype: PMID 17382917]
- Myc acts causally upstream of or within negative regulation of protein binding [direct assay: PMID 18045875]
- Myc acts causally upstream of or within positive regulation of cell population proliferation [direct assay, genetic interaction: PMID 14517295, PMID 17596282]
- Myc acts causally upstream of or within skeletal system morphogenesis [mutant phenotype: PMID 17523175]
- Myc acts causally upstream of or within regulation of gene expression (occurs in myeloid cell; input Trp53) [direct assay: PMID 11438662]
- Myc acts causally upstream of or within Wnt signaling pathway [direct assay: PMID 19056892]
- Myc acts causally upstream of or within detection of mechanical stimulus involved in sensory perception of sound [mutant phenotype: PMID 17523175]
- Myc acts causally upstream of or within positive regulation of transcription by RNA polymerase II (input Cdk4) [direct assay: PMID 23277542]
- Myc acts causally upstream of or within intrinsic apoptotic signaling pathway in response to DNA damage [mutant phenotype: PMID 14517295]
- Myc acts causally upstream of or within protein processing (occurs in spleen; occurs in B cell) [mutant phenotype: PMID 12970677]
- Myc acts causally upstream of or within pigmentation [mutant phenotype: PMID 17523175]
- Myc acts causally upstream of or within middle ear morphogenesis [mutant phenotype: PMID 17523175]
- Myc acts causally upstream of or within obsolete positive regulation of cysteine-type endopeptidase activity [direct assay: PMID 14517295]
- Myc acts causally upstream of or within response to alkaloid [mutant phenotype: PMID 12970677]
- Myc acts causally upstream of or within positive regulation of transcription by RNA polymerase II (input Egr1) [direct assay: PMID 23277542]
- Myc acts causally upstream of or within cellular response to interferon-alpha [direct assay: PMID 24795346]
- Myc acts causally upstream of or within regulation of apoptotic process [direct assay: PMID 12235125]
- Myc acts causally upstream of or within DNA damage response [direct assay: PMID 20212154]
- Myc acts causally upstream of or within positive regulation of apoptotic signaling pathway [mutant phenotype: PMID 14517295]
- Myc acts causally upstream of or within response to radiation [direct assay: PMID 14517295]
- Myc acts causally upstream of or within regulation of gene expression (occurs in myeloid cell; input Cdkn2a) [direct assay: PMID 11438662]
- Myc acts causally upstream of or within B cell apoptotic process (occurs in spleen; occurs in B cell) [mutant phenotype: PMID 12970677]
- Myc acts causally upstream of or within positive regulation of transcription by RNA polymerase II (input Plau) [mutant phenotype: PMID 17382917]
- Myc acts causally upstream of or within regulation of DNA-templated transcription [genetic interaction: PMID 8521822]
- Myc acts causally upstream of or within skeletal muscle cell differentiation (results in acquisition of features of myotube) [mutant phenotype: PMID 22147266]
- Myc has protein binding; input Skp2 [physical interaction: PMID 23277542]
- Myc has protein binding; input Cdkn2a [physical interaction: PMID 23277542]
Other statements:
- Myc (located in axon (part of motor neuron)) [direct assay: PMID 10482234]
- Myc (located in nuclear body) [direct assay: PMID 15735755]
- Myc (located in nucleus (part of basal cell; part of epidermis basal layer)) [direct assay: PMID 17631878]
- Myc (located in nucleus (part of epidermis basal layer; part of keratinocyte)) [direct assay: PMID 17631878]
- Myc (located in nucleus (part of liver)) [direct assay: PMID 23770341]
- Myc (located in nucleus) [sequence orthology: PMID 15994933]
- Myc (located in spindle) [direct assay: PMID 15509711]